A lipid-related gene of Macaca mulatta (LIPID MAPS Proteome Database).

EC Number: 2.8.1.8
Catalytic Activity: Protein N(6)-(octanoyl)lysine + 2 sulfur + 2 S-adenosyl-L-methionine = protein N(6)-(lipoyl)lysine + 2 L- methionine + 2 5'-deoxyadenosine. {ECO:0000256 HAMAP- Rule:MF_03123}.
Cofactor: Note=Binds 2 4Fe-4S clusters per subunit. One cluster is coordinated with 3 cysteines and an exchangeable S-adenosyl-L- methionine. ;
Function: Catalyzes the radical-mediated insertion of two sulfur atoms into the C-6 and C-8 positions of the octanoyl moiety bound to the lipoyl domains of lipoate-dependent enzymes, thereby converting the octanoylated domains into lipoylated derivatives.
Pathway: Protein modification; protein lipoylation via endogenous pathway; protein N(6)-(lipoyl)lysine from octanoyl-[acyl-carrier- protein]: step 2/2.
Similarity: Belongs to the radical SAM superfamily. Lipoyl synthase family.
Subcellular Location: Mitochondrion {ECO:0000256 HAMAP- Rule:MF_03123}.
KEGG pathways: Lipoic acid metabolism; Metabolic pathways
GO function: 4 iron, 4 sulfur cluster binding (IEA); lipoate synthase activity (IEA); metal ion binding (IEA)
GO process: inflammatory response (IEA); neural tube closure (IEA); protein lipoylation (IEA); response to lipopolysaccharide (IEA); response to oxidative stress (IEA)
GO component: mitochondrion (IEA)
Domains: Aldolase-type TIM barrel; Elongator protein 3/MiaB/NifB; Lipoyl synthase; Radical SAM

This is LIAS, lipoic acid synthetase (Macaca mulatta).